Anti-CD20 therapies in the B cell development pathway
B Cells and B Cell Depletion in Autoimmunity and Atherosclerosis. Jenny Lue Solomon, et al. Life (Basel). 2026 Jun;16(6). PMC13300963, F1

The role of anti-CD20 therapies in the B cell development pathway. This type of therapy selectively depletes CD20-positive cells while sparing long-lived plasma cells, and thus immunoglobulin levels do not immediately fall to zero with anti-CD20 antibody-induced B cell depletion. B-cell-activating factor (BAFF) fosters B cell survival, maturation, and differentiation. A proliferation-inducing ligand (APRIL) facilitates class-switch recombination, drives maturation of plasmablasts into plasma cells and promotes plasma cell survival. Interleukin (IL)-6 drives activated B cells to differentiate into antibody-secreting plasma cells while also promoting their survival and expansion. Collectively, these cytokines form interconnected, reinforcing loops that sustain B cell activation and survival

Automatic matches of the figure's words to Homo sapiens gene names (unchecked): MS4A1, KRT20, IL6, PREB, TNFSF13B, TNFSF13, ANP32B
